Schematic diagram of ROS-medicate HIF-1 signaling pathway
Gastric Mucosal Lesions in Tibetans with High-Altitude Polycythemia Show Increased HIF-1A Expression and ROS Production. Kang Li, et al. Biomed Res Int. 2019;2019:6317015. PMC6437737, Figure 8

The schematic diagram of ROS-medicate HIF-1 signaling pathway.

Candidate Mus musculus genes, from OCR of the figure and alias matching: Vhl, Myc, Hif1a, Ifng, Apk
